Kinetic measurements of one enzymatic reaction
Candida tropicalis: acyl-CoA oxidase (EC 1.3.3.6), POX4 (P06598), POX5 (P08790), POX2 (P11356). Source: Acyl-CoA oxidase from Candida tropicalis (PMID 518611).
  forward direction; rate law Michaelis-Menten; pH 7.4, 30 °C; Km(Lauroyl-CoA) 2.25e-05 M, concentration(unknown compound) 0.00125 to 0.0125 mg/ml, Vmax 0.001007 mol s^-1 g^-1
Candida tropicalis: acyl-CoA oxidase (EC 1.3.3.6), POX2 (P11356), POX4 (P06598), POX5 (P08790). Source: Acyl-CoA oxidase from Candida tropicalis (PMID 518611).
  forward direction; cofactor FAD; rate law Michaelis-Menten; pH 7.4, 30 °C; Km(Lauroyl-CoA) 2.4e-05 M, concentration(FAD) 1e-05 M, Vmax 0.0009583 mol s^-1 g^-1, concentration(unknown compound) 0.00125 to 0.0125 mg/ml
Rattus norvegicus: acyl-CoA oxidase (EC 1.3.3.6), Acox3 (Q63448). Source: Acyl-CoA oxidase activity and peroxisomal fatty acid oxidation in rat tissues (PMID 3342250).
  forward direction; tissue liver; pH 7.4, 37 °C; Km(Lauroyl-CoA) 2.7e-05 ± 6e-06 M, specific enz. activity 0.000125 katal l^-1
Rattus norvegicus: acyl-CoA oxidase (EC 1.3.3.6), Acox3 (Q63448). Source: Purification and Properties of Acyl-CoA Oxidase from Rat Liver (PMID 7400120).
  forward direction; tissue liver; 30 °C; concentration(Lauroyl-CoA) 0 to 5e-05 M, Vmax 3.333e-05 katal g^-1, Km(Lauroyl-CoA) 1.3e-05 M

Reaction: O2 + Lauroyl-CoA <-> H2O2 + 2-trans-Dodecenoyl-CoA (SABIO-RK)
MetaNetX Reaction: MNXR152834
Rhea Reaction: 40173 40172 40174 40171